Reaction: Acceptor + cis-Dec-6-enoyl-CoA <-> Reduced acceptor + trans,cis-2,6-Decadienoyl-CoA (SABIO-RK)

Bos taurus: medium-chain-acyl-CoA dehydrogenase (EC 1.3.8.7), ACADM (Q3SZB4). Source: Purification and Properties of Acyl Coenzyme A Dehydrogenases from Bovine Liver. Formation of 2-trans,4-cis-decadienoyl Coenzyme A (PMID 6546382).
  Acceptor + cis-Dec-6-enoyl-CoA => Reduced acceptor + trans,cis-2,6-Decadienoyl-CoA; tissue liver; pH 8, 30 °C; concentration(cis-Dec-6-enoyl-CoA) 1e-06 to 0.0001 M, Vmax 1.5e-05 katal g^-1, Km(cis-Dec-6-enoyl-CoA) 2.1e-06 M
Bos taurus: long-chain-acyl-CoA dehydrogenase (EC 1.3.8.8). Source: Purification and Properties of Acyl Coenzyme A Dehydrogenases from Bovine Liver. Formation of 2-trans,4-cis-decadienoyl Coenzyme A (PMID 6546382).
  cis-Dec-6-enoyl-CoA + Acceptor => Reduced acceptor + trans,cis-2,6-Decadienoyl-CoA; tissue liver; pH 8, 30 °C; Km(cis-Dec-6-enoyl-CoA) 0.00032 M, Vmax 0.000445 katal g^-1, concentration(cis-Dec-6-enoyl-CoA) 0.0001 to 0.01 M